L-tryptophan biosynthesis in Parafrankia sp. (strain EAN1pec)

Class: Amino-acid biosynthesis

Sub-pathway: L-tryptophan from chorismate
Step 4 of 5: Indole-3-glycerol phosphate synthase, gene trpC (Franean1_1931), UniProt A8LGR8, EC 4.1.1.48
  1-(2-carboxyphenylamino)-1-deoxy-D-ribulose 5-phosphate + H(+) = (1S,2R)-1-C-(indol-3-yl)glycerol 3-phosphate + CO2 + H2O [RHEA:23476]
  Evidence for the pathway: by sequence model
